LIN28B-AS1 (Homo sapiens): relations recorded in Comparative Toxicogenomics Database

LIN28B-AS1 is affected by bisphenol A [PMID 31601247].